Reaction: 2-Fluoro-trans-cinnamate + NH4(+) = 2-Fluoro-L-phenylalanine
Not balanced or not checked.

The same reaction in each source database:
- SABIO-RK: 2-Fluoro-L-phenylalanine = NH3 + 2-Fluoro-trans-cinnamate

Names: phenylalanine ammonia-lyase
EC numbers: 4.3.1.24 (phenylalanine ammonia-lyase)
Source identifiers: SABIO-RK 11586
MetaNetX MNXR130619
